The hexosamine biosynthetic pathway provides the sugar substrate for O-GlcNAcylation
Cross Talk Between O-GlcNAcylation and Phosphorylation: Roles in Signaling, Transcription, and Chronic Disease. Gerald W. Hart, et al. Annu Rev Biochem. ;80:825-858. PMC3294376, F1

The hexosamine biosynthetic pathway provides the sugar substrate for O-GlcNAcylation. When glucose enters into the cell, a small percentage is funneled directly into the hexosamine biosynthetic pathway, where it is converted into UDP-N-acetylglucosamine (UDP-GlcNAc). The enzyme O-GlcNAc transferase (OGT) catalyzes the addition of the amino sugar to nuclear and cytoplasmic proteins, whereas the enzyme O-GlcNAcase catalyzes the removal of the sugar. Modified proteins are involved in multiple cellular processes, such as transcription and translation, nutrient sensing, neuronal function, cell cycle, and stress. Acetyl-CoA, acetyl coenzyme A; Fru, fructose; GFAT, glucose:fructose 6-phosphate amidotransferase; Glc, glucose; NAc, N-acetyl; O-GlcNAc, O-linked N-acetylglucosamine.

Text mining of the figure suggests these Homo sapiens genes: GFPT1, GFPT2, OGT, EOGT, POMGNT1, POMGNT2, AZU1, HDLBP, SLBP, STAM2, HEBP1
